Polycomb repressive complex
KEGG reference pathway map03083
Class: Genetic Information Processing > Chromosome

Orthologs on the map:
  S-phase kinase-associated protein 1 (SKP1, CBF3D, K03094): human SKP1; budding yeast SKP1
  casein kinase II subunit beta (CSNK2B, K03115): human CSNK2B; budding yeast CKB1, CKB2
  Max protein (MAX, K04453): human MAX
  E1A/CREB-binding protein (EP300, CREBBP, K04498) [EC 2.3.1.48]: human CREBBP, EP300
  transcription factor Dp-1 (TFDP1, K04683): human TFDP1
  histone deacetylase 1/2 (HDAC1_2, K06067) [EC 3.5.1.98]: human HDAC1, HDAC2; budding yeast RPD3
  ubiquitin-conjugating enzyme E2 D (UBE2D, UBC4, K06689) [EC 2.3.2.23]: human UBE2E3, UBE2D4, UBE2D1, UBE2D2, UBE2D3, UBE2E1, UBE2E2; budding yeast UBC4, UBC5
  ubiquitin carboxyl-terminal hydrolase BAP1 (BAP1, UCHL2, K08588) [EC 3.4.19.12]: human BAP1
  transcription factor YY (YY, K09201): human YY2, YY1
  transcription factor E2F6 (K09390): human E2F6
  forkhead box protein K (FOXK, K09404): human FOXK1, FOXK2
  protein O-GlcNAc transferase (OGT, K09667) [EC 2.4.1.255]: human OGT
  F-box and leucine-rich repeat protein 10/11 (FBXL10_11, KDM2, K10276) [EC 1.14.11.27]: human KDM2A, KDM2B; budding yeast JHD1
  E3 ubiquitin-protein ligase RNF1/2 (RNF1_2, K10695) [EC 2.3.2.27]: human RING1, RNF2
  histone-binding protein RBBP4 (RBBP4, HAT2, K10752): human RBBP4; budding yeast MSI1, HAT2
  [histone H3]-lysine27 N-trimethyltransferase EZH2 (EZH2, K11430) [EC 2.1.1.356]: human EZH2
  chromobox protein 2 (CBX2, K11451): human CBX2
  E3 SUMO-protein ligase CBX4 (CBX4, PC2, K11452) [EC 2.3.2.-]: human CBX4
  chromobox protein 6 (CBX6, K11453): human CBX6
  chromobox protein 7 (CBX7, K11454): human CBX7
  chromobox protein 8 (CBX8, PC3, K11455): human CBX8
  polyhomeotic-like protein 1 (PHC1, EDR1, K11456): human PHC1
  polyhomeotic-like protein 2 (PHC2, EDR2, K11457): human PHC2
  polyhomeotic-like protein 3 (PHC3, EDR3, K11458): human PHC3
  polycomb group RING finger protein 4 (PCGF4, BMI1, K11459): human COMMD3-BMI1, BMI1
  polycomb group RING finger protein 2 (PCGF2, RNF110, K11460): human PCGF2
  polycomb protein SCMH1 (SCMH1, K11461): human SCMH1
  polycomb protein EED (EED, K11462): human EED
  polycomb protein SUZ12 (SUZ12, K11463): human SUZ12
  sex comb on midleg-like protein 1 (SCML1, K11464): human SCML1
  sex comb on midleg-like protein 2 (SCML2, K11465): human SCML2
  PHD finger protein 1 (PHF1, PCL1, K11467): human PHF1
  YY1-associated factor 2 (YAF2, K11468): human YAF2
  RING1 and YY1-binding protein (RYBP, K11469): human RYBP
  polycomb group RING finger protein 6 (PCGF6, MBLR, K11470): human PCGF6
  additional sex combs-like protein (ASXL, K11471): human ASXL1, ASXL2, ASXL3
  protein Jumonji (JARID2, JMJ, K11478): human JARID2
  aurora kinase B (AURKB, K11479) [EC 2.7.11.1]: human AURKB
  metal regulatory transcription factor 2 (MTF2, PCL2, K11485): human MTF2
  PHD finger protein 19 (PHF19, PCL3, K11486): human PHF19
  polycomb group RING finger protein 1 (PCGF1, NSPC1, K11487): human PCGF1
  polycomb group RING finger protein 3 (PCGF3, K11488): human PCGF3
  polycomb group RING finger protein 5 (PCGF5, K11489): human PCGF5
  chromobox protein 3 (CBX3, HP1G, K11586): human CBX3
  histone-binding protein RBBP7 (RBBP7, K11659): human RBBP7
  DDB1- and CUL4-associated factor 7 (DCAF7, HAN11, K11805): human DCAF7; budding yeast YPL247C
  ubiquitin carboxyl-terminal hydrolase 7 (USP7, UBP15, K11838) [EC 3.4.19.12]: human USP7; budding yeast UBP15
  ubiquitin carboxyl-terminal hydrolase 16/45 (USP16_45, K11844) [EC 3.4.19.12]: human USP16, USP45
  pre-rRNA-processing protein IPI1 (IPI1, TEX10, K14827): human TEX10; budding yeast IPI1
  COMPASS component SWD3 (WDR5, SWD3, K14963): human WDR5, WDR5B; budding yeast SWD3
  host cell factor 1 (HCFC1, K14966): human HCFC1
  [histone H3]-lysine27 N-trimethyltransferase EZH1 (EZH1, K17451) [EC 2.1.1.356]: human EZH1
  zinc finger protein AEBP2 (AEBP2, K17452): human AEBP2
  autism susceptibility gene 2 protein (AUTS2, K23214): human AUTS2
  bcl-6 corepressor (BCOR, K23215): human BCOR
  methyl-CpG-binding domain protein 5 (MBD5, K23219): human MBD5
  MAX gene-associated protein (MGA, K23399): human MGA
  BCL-6 corepressor-like protein 1 (BCORL1, K26199): human BCORL1
  fibrosin-1 (FBRS, K26253): human FBRS
  fibrosin-1-like protein (FBRSL1, K26254): human FBRSL1
  elongin BC and Polycomb repressive complex 2-associated protein (EPOP, K26259): human EPOP
  ligand-dependent corepressor (LCOR, K26260): human LCOR
  scm-like with four MBT domains protein (SFMBT, K26269): human SFMBT1, SFMBT2
  methyl-CpG-binding domain protein 6 (MBD6, K26585): human MBD6
  lethal(3)malignant brain tumor-like protein 2 (L3MBTL2, K29250)

References:
  Richly H et al. Roles of the Polycomb group proteins in stem cells and cancer. Cell Death Dis 2:e204 (2011) doi:10.1038/cddis.2011.84
  Chittock EC et al. Molecular architecture of polycomb repressive complexes. Biochem Soc Trans 45:193-205 (2017) doi:10.1042/BST20160173
  Geng Z and Gao Z. Mammalian PRC1 Complexes: Compositional Complexity and Diverse Molecular Mechanisms. Int J Mol Sci 21:ijms21228594 (2020) doi:10.3390/ijms21228594
  Kim JJ and Kingston RE. Context-specific Polycomb mechanisms in development. Nat Rev Genet 23:680-695 (2022) doi:10.1038/s41576-022-00499-0
  Dong GJ et al. Critical Roles of Polycomb Repressive Complexes in Transcription and Cancer. Int J Mol Sci 23:ijms23179574 (2022) doi:10.3390/ijms23179574
  Ryan CW et al. H2A monoubiquitination: insights from human genetics and animal models. Hum Genet 143:511-527 (2024) doi:10.1007/s00439-023-02557-x
  PubMed ids linked to this entry: 21881606, 28202673, 35681061, 36076977, 37086328, 33202645
